Reaction: PMF [side 1] + 4-methylphenol [side 2] = PMF [side 2] + 4-methylphenol [side 1]
Mass and charge balanced. Transport between compartments.
Compounds:
- PMF (MNXM01; mnx:PMF), H, charge 1, SMILES [H+]
- 4-methylphenol (MNXM828; chebi:17847), C7H8O, charge 0, SMILES CC1=CC=C(O)C=C1

The same reaction in each source database:
- BiGG: H+ [cytosol] + P-Cresol [periplasm] = P-Cresol [cytosol] + H+ [periplasm]

Names: P-cresol transport out via proton antiport (periplasm)

Source identifiers: BiGG CRESt2ipp
MetaNetX MNXR96887
